Reaction: H2O + o-Nitrophenyl-beta-D-galactoside <-> beta-D-Galactose + o-Nitrophenol (SABIO-RK) (part 1 of 2)

Arabidopsis thaliana: beta-galactosidase (EC 3.2.1.23).
  H2O + o-Nitrophenyl-beta-D-galactoside => o-Nitrophenol + beta-D-Galactose; rate law Michaelis-Menten; recombinant; pH 4.5, 37 °C; Km(o-Nitrophenyl-beta-D-galactoside) 0.0022 ± 0.0003 M, kcat/Km(o-Nitrophenyl-beta-D-galactoside) 1.03e+05 M^-1 s^-1, concentration(o-Nitrophenyl-beta-D-galactoside) 0 to 0.04 M, Vmax 0.00163 ± 0.00015 katal g^-1, kcat 226 s^-1
  o-Nitrophenyl-beta-D-galactoside + H2O => o-Nitrophenol + beta-D-Galactose; rate law Michaelis-Menten; recombinant; pH 4.5, 37 °C; kcat/Km(o-Nitrophenyl-beta-D-galactoside) 7.5e+04 M^-1 s^-1, concentration(o-Nitrophenyl-beta-D-galactoside) 0 to 0.04 M, Km(o-Nitrophenyl-beta-D-galactoside) 0.0021 ± 0.0002 M, kcat 157 s^-1, Vmax 0.001315 ± 3.5e-05 katal g^-1
Arthrobacter sp.: beta-galactosidase (EC 3.2.1.23).
  o-Nitrophenyl-beta-D-galactoside + H2O => o-Nitrophenol + beta-D-Galactose; recombinant; pH 7, 5 °C; concentration(K+) 0.01 M, kcat/Km(o-Nitrophenyl-beta-D-galactoside) 6.14e+04 M^-1 s^-1, Km(o-Nitrophenyl-beta-D-galactoside) 0.0007 ± 3e-05 M, concentration(Mg2+) 0.001 M, Vmax 0.0003783 ± 6.667e-06 katal g^-1, kcat 43 ± 0.8 s^-1
  o-Nitrophenyl-beta-D-galactoside + H2O => o-Nitrophenol + beta-D-Galactose; rate law Competitive inhibition; recombinant; pH 7; Ki(D-Galactal) 0.000218 M
  o-Nitrophenyl-beta-D-galactoside + H2O => beta-D-Galactose + o-Nitrophenol; rate law Competitive product inhibition; recombinant; pH 7; Ki(beta-D-Galactose) 0.012 M
Arthrobacter sp.: beta-galactosidase (EC 3.2.1.23), lacZ (Q7WTU5). Source: Biochemical characterization of a beta-galactosidase with a low temperature optimum obtained from an Antarctic arthrobacter isolate (PMID 12949099).
  H2O + o-Nitrophenyl-beta-D-galactoside => o-Nitrophenol + beta-D-Galactose; activated by K+, Mg2+; recombinant; pH 7, 10 °C; kcat 57.2 ± 9.5 s^-1, Km(o-Nitrophenyl-beta-D-galactoside) 0.0007 ± 5e-05 M, concentration(Mg2+) 0.001 M, kcat/Km(o-Nitrophenyl-beta-D-galactoside) 8.17e+04 M^-1 s^-1, concentration(K+) 0.01 M, Vmax 0.0005033 ± 8.667e-05 katal g^-1
  o-Nitrophenyl-beta-D-galactoside + H2O => o-Nitrophenol + beta-D-Galactose; activated by Mg2+, K+; recombinant; pH 7, 18 °C; Km(o-Nitrophenyl-beta-D-galactoside) 0.0008 ± 5e-05 M, concentration(Mg2+) 0.001 M, Vmax 0.0008784 ± 7.167e-05 katal g^-1, kcat 100 ± 8 s^-1, concentration(K+) 0.01 M, kcat/Km(o-Nitrophenyl-beta-D-galactoside) 1.163e+05 M^-1 s^-1
  o-Nitrophenyl-beta-D-galactoside + H2O => beta-D-Galactose + o-Nitrophenol; activated by K+, Mg2+; recombinant; pH 7, 20 °C; concentration(K+) 0.01 M, kcat 110.1 ± 10.6 s^-1, kcat/Km(o-Nitrophenyl-beta-D-galactoside) 1.836e+05 M^-1 s^-1, concentration(Mg2+) 0.001 M, Vmax 0.0009684 ± 9.334e-05 katal g^-1, Km(o-Nitrophenyl-beta-D-galactoside) 0.0006 ± 6e-05 M
  o-Nitrophenyl-beta-D-galactoside + H2O => o-Nitrophenol + beta-D-Galactose; activated by K+, Mg2+; recombinant; pH 7, 20 °C; Vmax 0.001282 katal g^-1, concentration(Mg2+) 0.001 M, Km(o-Nitrophenyl-beta-D-galactoside) 0.0003 M, concentration(K+) 0.01 M, kcat/Km(o-Nitrophenyl-beta-D-galactoside) 1.823e+06 M^-1 s^-1, kcat 583.5 s^-1
Bacillus coagulans: beta-galactosidase (EC 3.2.1.23), A0A1L1XWG1. Source: A novel thermostable beta-galactosidase from Bacillus coagulans with excellent hydrolysis ability for lactose in whey (PMID 31477300).
  H2O + o-Nitrophenyl-beta-D-galactoside => o-Nitrophenol + beta-D-Galactose; rate law Michaelis-Menten; recombinant; pH 6, 55 °C; Km(o-Nitrophenyl-beta-D-galactoside) 0.00273 M, Vmax 0.09963 mol s^-1 g^-1
Bacteroides ovatus: alpha-galactosidase (EC 3.2.1.22).
  o-Nitrophenyl-beta-D-galactoside + H2O => beta-D-Galactose + o-Nitrophenol; rate law Michaelis-Menten; pH 6.3, 37 °C; Km(o-Nitrophenyl-beta-D-galactoside) 0.0002 M
  o-Nitrophenyl-beta-D-galactoside + H2O => beta-D-Galactose + o-Nitrophenol; rate law Michaelis-Menten; pH 6.3, 37 °C; Km(o-Nitrophenyl-beta-D-galactoside) 0.0003 M
Escherichia coli: beta-galactosidase (EC 3.2.1.23).
  o-Nitrophenyl-beta-D-galactoside + H2O => beta-D-Galactose + o-Nitrophenol; rate law Competitive inhibition; pH 7, 25 °C; Ki(Phenylethyl thio-beta-D-galactoside) 1e-06 M
  H2O + o-Nitrophenyl-beta-D-galactoside => beta-D-Galactose + o-Nitrophenol; rate law Competitive inhibition; pH 7, 25 °C; Ki(D-Galactose) 0.024 M
  o-Nitrophenyl-beta-D-galactoside + H2O => beta-D-Galactose + o-Nitrophenol; rate law Competitive inhibition; pH 7, 25 °C; Ki(D-Lyxose) 0.08 M
  o-Nitrophenyl-beta-D-galactoside + H2O => o-Nitrophenol + beta-D-Galactose; rate law Competitive inhibition; pH 7, 25 °C; Ki(L-Ribose) 0.00024 M
  beta-D-Galactose + o-Nitrophenol => H2O + o-Nitrophenyl-beta-D-galactoside; pH 7.6, 30 °C; Vmax 0.006 ± 0.0002533 mol s^-1 g^-1, Km(o-Nitrophenyl-beta-D-galactoside) 0.00014 ± 1e-05 M
  o-Nitrophenol + beta-D-Galactose => H2O + o-Nitrophenyl-beta-D-galactoside; pH 7.6, 30 °C; Vmax 0.00597 ± 0.0002367 mol s^-1 g^-1, Km(o-Nitrophenyl-beta-D-galactoside) 0.0002 ± 2e-05 M
  o-Nitrophenol + beta-D-Galactose => H2O + o-Nitrophenyl-beta-D-galactoside; pH 7.6, 30 °C; Vmax 0.0006417 ± 2.667e-05 mol s^-1 g^-1, Km(o-Nitrophenyl-beta-D-galactoside) 0.00062 ± 6e-05 M
  H2O + o-Nitrophenyl-beta-D-galactoside => o-Nitrophenol + beta-D-Galactose; pH 7, 20 °C; concentration(Mg2+) 0.001 M, kcat/Km(o-Nitrophenyl-beta-D-galactoside) 1.098e+06 M^-1 s^-1, concentration(K+) 0.01 M, kcat 219.6 s^-1, Vmax 0.00087 katal g^-1, Km(o-Nitrophenyl-beta-D-galactoside) 0.0002 M
  o-Nitrophenyl-beta-D-galactoside + H2O => beta-D-Galactose + o-Nitrophenol; rate law Competitive inhibition; pH 7, 25 °C; Ki(L-Xylose) 0.3 M
  o-Nitrophenyl-beta-D-galactoside + H2O => o-Nitrophenol + beta-D-Galactose; rate law Competitive inhibition; pH 7, 25 °C; Ki(Lactose) 0.0012 M
  H2O + o-Nitrophenyl-beta-D-galactoside => beta-D-Galactose + o-Nitrophenol; rate law Competitive inhibition; pH 7, 25 °C; Ki(Xylitol) 0.24 M
Escherichia coli: beta-galactosidase (EC 3.2.1.23).
  o-Nitrophenyl-beta-D-galactoside + H2O => o-Nitrophenol + beta-D-Galactose; rate law Michaelis-Menten; pH 7.5, 25 °C; kcat/Km(o-Nitrophenyl-beta-D-galactoside) 2560 M^-1 s^-1, kcat 157 s^-1, Km(o-Nitrophenyl-beta-D-galactoside) 0.059 ± 0.002 M
Escherichia coli: beta-galactosidase (EC 3.2.1.23). Source: Biochemical characterization of a beta-galactosidase with a low temperature optimum obtained from an Antarctic arthrobacter isolate (PMID 12949099).
  o-Nitrophenyl-beta-D-galactoside + H2O => beta-D-Galactose + o-Nitrophenol; activated by K+, Mg2+; recombinant; pH 7, 20 °C; kcat 31.7 ± 0.3 s^-1, kcat/Km(o-Nitrophenyl-beta-D-galactoside) 1.66e+05 M^-1 s^-1, concentration(K+) 0.01 M, Km(o-Nitrophenyl-beta-D-galactoside) 0.0002 ± 4e-05 M, Vmax 0.0002717 ± 1.667e-06 katal g^-1, concentration(Mg2+) 0.001 M
Escherichia coli: beta-galactosidase (EC 3.2.1.23). Source: Conformational adaptability of the active site of beta-galactosidase. Interaction of the enzyme with some substrate analogous effectors (PMID 413833).
  H2O + o-Nitrophenyl-beta-D-galactoside => beta-D-Galactose + o-Nitrophenol; inhibited by D-Galactose; rate law Competitive inhibition; pH 7, 25 °C; Ki(D-Galactose) 0.04 M
  o-Nitrophenyl-beta-D-galactoside + H2O => beta-D-Galactose + o-Nitrophenol; inhibited by 2-Deoxygalactose; rate law Competitive inhibition; pH 7, 25 °C; Ki(2-Deoxygalactose) 0.16 M
  H2O + o-Nitrophenyl-beta-D-galactoside => o-Nitrophenol + beta-D-Galactose; inhibited by Isopropyl thio-beta-D-galactoside; rate law Competitive inhibition; pH 7, 25 °C; Ki(Isopropyl thio-beta-D-galactoside) 8.5e-05 M
  o-Nitrophenyl-beta-D-galactoside + H2O => o-Nitrophenol + beta-D-Galactose; inhibited by Phenyl-beta-D-thiogalactoside; rate law Competitive inhibition; pH 7, 25 °C; Ki(Phenyl-beta-D-thiogalactoside) 0.00019 M
  H2O + o-Nitrophenyl-beta-D-galactoside => o-Nitrophenol + beta-D-Galactose; inhibited by p-Aminophenyl-beta-D-thiogalactopyranoside; rate law Competitive inhibition; pH 7, 25 °C; Ki(p-Aminophenyl-beta-D-thiogalactopyranoside) 0.001 M
  H2O + o-Nitrophenyl-beta-D-galactoside => o-Nitrophenol + beta-D-Galactose; inhibited by o-Nitrophenyl-beta-D-thiogalactoside; rate law Competitive inhibition; pH 7, 25 °C; Ki(o-Nitrophenyl-beta-D-thiogalactoside) 0.0003 M
  o-Nitrophenyl-beta-D-galactoside + H2O => o-Nitrophenol + beta-D-Galactose; inhibited by Hydroxyethyl-beta-D-thiogalactoside; rate law Competitive inhibition; pH 7, 25 °C; Kd(Hydroxyethyl-beta-D-thiogalactoside) 0.002 M, rate const. 0 s^-1, Ki(Hydroxyethyl-beta-D-thiogalactoside) 0.00032 M
  o-Nitrophenyl-beta-D-galactoside + H2O => beta-D-Galactose + o-Nitrophenol; inhibited by Lactose; rate law Competitive inhibition; pH 7, 25 °C; concentration(Lactose) 0 to 0.0023 M, Ki(Lactose) 0.001 M
  H2O + o-Nitrophenyl-beta-D-galactoside => beta-D-Galactose + o-Nitrophenol; inhibited by Erythritol; rate law Competitive inhibition; pH 7, 25 °C; Ki(Erythritol) 0.0096 M
  H2O + o-Nitrophenyl-beta-D-galactoside => beta-D-Galactose + o-Nitrophenol; inhibited by Galactitol; rate law Competitive inhibition; pH 7, 25 °C; Ki(Galactitol) 0.155 M
  o-Nitrophenyl-beta-D-galactoside + H2O => beta-D-Galactose + o-Nitrophenol; inhibited by L-Arabinose; rate law Noncompetitive inhibition; pH 7, 25 °C; Ki(L-Arabinose) 0.4 M, rate const. 0 s^-1, Kd(L-Arabinose) 0.18 M
  H2O + o-Nitrophenyl-beta-D-galactoside => beta-D-Galactose + o-Nitrophenol; inhibited by D-Lyxose; rate law Noncompetitive inhibition; pH 7, 25 °C; rate const. 0 s^-1, Ki(D-Lyxose) 0.105 M, Kd(D-Lyxose) 0.078 M
  H2O + o-Nitrophenyl-beta-D-galactoside => beta-D-Galactose + o-Nitrophenol; inhibited by Cellobiose; rate law Noncompetitive inhibition; pH 7, 25 °C; Kd(Cellobiose) 0.13 M, Ki(Cellobiose) 0.2 M, rate const. 0 s^-1
  o-Nitrophenyl-beta-D-galactoside + H2O => o-Nitrophenol + beta-D-Galactose; inhibited by Maltose; rate law Noncompetitive inhibition; pH 7, 25 °C; concentration(Maltose) 0 to 0.16 M, Kd(Maltose) 0.135 M, rate const. 0 s^-1, Ki(Maltose) 0.26 M
  o-Nitrophenyl-beta-D-galactoside + H2O => beta-D-Galactose + o-Nitrophenol; inhibited by L-Arabitol; rate law Noncompetitive inhibition; pH 7, 25 °C; Ki(L-Arabitol) 0.105 M, Kd(L-Arabitol) 0.15 M, rate const. 0 s^-1
  H2O + o-Nitrophenyl-beta-D-galactoside => beta-D-Galactose + o-Nitrophenol; inhibited by D-Arabitol; rate law Noncompetitive inhibition; pH 7, 25 °C; Kd(D-Arabitol) 0.02 M, rate const. 2260 s^-1, concentration(D-Arabitol) 0 to 0.06 M, Ki(D-Arabitol) 0.07 M
  H2O + o-Nitrophenyl-beta-D-galactoside => beta-D-Galactose + o-Nitrophenol; inhibited by D-Fucose; rate law Uncompetitive inhibition; pH 7, 25 °C; rate const. 110 s^-1, Ki(D-Fucose) 0.3 M, Kd(D-Fucose) 0.025 M
  o-Nitrophenyl-beta-D-galactoside + H2O => beta-D-Galactose + o-Nitrophenol; inhibited by D-Glucose; rate law Uncompetitive inhibition; pH 7, 25 °C; Kd(D-Glucose) 0.034 M, Ki(D-Glucose) 0.63 M, concentration(D-Glucose) 0 to 0.57 M, rate const. 330 s^-1
  o-Nitrophenyl-beta-D-galactoside + H2O => beta-D-Galactose + o-Nitrophenol; inhibited by Melibiose; rate law Uncompetitive inhibition; pH 7, 25 °C; Ki(Melibiose) 0.17 M, Kd(Melibiose) 0.027 M, rate const. 0 s^-1
  H2O + o-Nitrophenyl-beta-D-galactoside => beta-D-Galactose + o-Nitrophenol; inhibited by Sucrose; rate law Uncompetitive inhibition; pH 7, 25 °C; Kd(Sucrose) 0.048 M, rate const. 166 s^-1, Ki(Sucrose) 0.95 M
  o-Nitrophenyl-beta-D-galactoside + H2O => beta-D-Galactose + o-Nitrophenol; inhibited by myo-Inositol; rate law Uncompetitive inhibition; pH 7, 25 °C; rate const. 420 s^-1, Kd(myo-Inositol) 0.05 M, Ki(myo-Inositol) 1.06 M
Escherichia coli: beta-galactosidase (EC 3.2.1.23), lacZ (P00722). Source: His-391 of beta-galactosidase (Escherichia coli) promotes catalyses by strong interactions with the transition state (PMID 11310566).
  o-Nitrophenyl-beta-D-galactoside + H2O => o-Nitrophenol + beta-D-Galactose
  H2O + o-Nitrophenyl-beta-D-galactoside => beta-D-Galactose + o-Nitrophenol
  o-Nitrophenyl-beta-D-galactoside + H2O => o-Nitrophenol + beta-D-Galactose; cofactor Mg2+
  o-Nitrophenyl-beta-D-galactoside + H2O => beta-D-Galactose + o-Nitrophenol; pH 7, 25 °C; kcat 620 s^-1, kcat/Km(o-Nitrophenyl-beta-D-galactoside) 4.77e+06 M^-1 s^-1, Km(o-Nitrophenyl-beta-D-galactoside) 0.00013 M
  H2O + o-Nitrophenyl-beta-D-galactoside => o-Nitrophenol + beta-D-Galactose
  H2O + o-Nitrophenyl-beta-D-galactoside => o-Nitrophenol + beta-D-Galactose; inhibited by D-Galactose
  o-Nitrophenyl-beta-D-galactoside + H2O => o-Nitrophenol + beta-D-Galactose; inhibited by 2-Deoxy-D-galactose
  o-Nitrophenyl-beta-D-galactoside + H2O => o-Nitrophenol + beta-D-Galactose; inhibited by L-Arabinose
  o-Nitrophenyl-beta-D-galactoside + H2O => o-Nitrophenol + beta-D-Galactose; inhibited by D-Glucose
  o-Nitrophenyl-beta-D-galactoside + H2O => o-Nitrophenol + beta-D-Galactose; inhibited by D-Xylose
  o-Nitrophenyl-beta-D-galactoside + H2O => beta-D-Galactose + o-Nitrophenol; inhibited by L-Xylose
  o-Nitrophenyl-beta-D-galactoside + H2O => beta-D-Galactose + o-Nitrophenol; inhibited by IPTG
  H2O + o-Nitrophenyl-beta-D-galactoside => o-Nitrophenol + beta-D-Galactose; inhibited by IPTG
  o-Nitrophenyl-beta-D-galactoside + H2O => o-Nitrophenol + beta-D-Galactose; inhibited by PETG
  H2O + o-Nitrophenyl-beta-D-galactoside => beta-D-Galactose + o-Nitrophenol; inhibited by Lactose
  o-Nitrophenyl-beta-D-galactoside + H2O => beta-D-Galactose + o-Nitrophenol; inhibited by D-Arabitol
  o-Nitrophenyl-beta-D-galactoside + H2O => beta-D-Galactose + o-Nitrophenol; inhibited by L-Arabitol
  o-Nitrophenyl-beta-D-galactoside + H2O => o-Nitrophenol + beta-D-Galactose; inhibited by Glycerol
  o-Nitrophenyl-beta-D-galactoside + H2O => o-Nitrophenol + beta-D-Galactose; inhibited by Xylitol
  o-Nitrophenyl-beta-D-galactoside + H2O => beta-D-Galactose + o-Nitrophenol; inhibited by L-Ribose
  o-Nitrophenyl-beta-D-galactoside + H2O => beta-D-Galactose + o-Nitrophenol; inhibited by D-Galactal
  H2O + o-Nitrophenyl-beta-D-galactoside => o-Nitrophenol + beta-D-Galactose; inhibited by D-Galactono-1,5-lactone
  o-Nitrophenyl-beta-D-galactoside + H2O => o-Nitrophenol + beta-D-Galactose; inhibited by D-Galactono-1,5-lactone
  o-Nitrophenyl-beta-D-galactoside + H2O => o-Nitrophenol + beta-D-Galactose; inhibited by D-Galactose
  o-Nitrophenyl-beta-D-galactoside + H2O => beta-D-Galactose + o-Nitrophenol; inhibited by 2-Deoxy-D-galactose
  H2O + o-Nitrophenyl-beta-D-galactoside => beta-D-Galactose + o-Nitrophenol; inhibited by D-Xylose
  H2O + o-Nitrophenyl-beta-D-galactoside => beta-D-Galactose + o-Nitrophenol; inhibited by L-Xylose
  o-Nitrophenyl-beta-D-galactoside + H2O => beta-D-Galactose + o-Nitrophenol; inhibited by Lactose
  H2O + o-Nitrophenyl-beta-D-galactoside => o-Nitrophenol + beta-D-Galactose; inhibited by D-Arabitol
  o-Nitrophenyl-beta-D-galactoside + H2O => o-Nitrophenol + beta-D-Galactose; inhibited by L-Arabitol
  H2O + o-Nitrophenyl-beta-D-galactoside => o-Nitrophenol + beta-D-Galactose; inhibited by Glycerol
  H2O + o-Nitrophenyl-beta-D-galactoside => beta-D-Galactose + o-Nitrophenol; inhibited by Xylitol
  H2O + o-Nitrophenyl-beta-D-galactoside => beta-D-Galactose + o-Nitrophenol; inhibited by D-Galactal
  H2O + o-Nitrophenyl-beta-D-galactoside => beta-D-Galactose + o-Nitrophenol; inhibited by 2-Deoxy-D-galactose
  H2O + o-Nitrophenyl-beta-D-galactoside => o-Nitrophenol + beta-D-Galactose; inhibited by L-Arabinose
  H2O + o-Nitrophenyl-beta-D-galactoside => o-Nitrophenol + beta-D-Galactose; inhibited by D-Glucose
  H2O + o-Nitrophenyl-beta-D-galactoside => o-Nitrophenol + beta-D-Galactose; inhibited by D-Xylose
  o-Nitrophenyl-beta-D-galactoside + H2O => o-Nitrophenol + beta-D-Galactose; inhibited by IPTG
  o-Nitrophenyl-beta-D-galactoside + H2O => beta-D-Galactose + o-Nitrophenol; inhibited by PETG
  H2O + o-Nitrophenyl-beta-D-galactoside => beta-D-Galactose + o-Nitrophenol; inhibited by PETG
  H2O + o-Nitrophenyl-beta-D-galactoside => o-Nitrophenol + beta-D-Galactose; inhibited by Lactose
  o-Nitrophenyl-beta-D-galactoside + H2O => o-Nitrophenol + beta-D-Galactose; inhibited by D-Arabitol
  H2O + o-Nitrophenyl-beta-D-galactoside => o-Nitrophenol + beta-D-Galactose; inhibited by Xylitol
  H2O + o-Nitrophenyl-beta-D-galactoside => beta-D-Galactose + o-Nitrophenol; inhibited by L-Ribose
  H2O + o-Nitrophenyl-beta-D-galactoside => beta-D-Galactose + o-Nitrophenol; inhibited by D-Galactono-1,5-lactone
  o-Nitrophenyl-beta-D-galactoside + H2O => beta-D-Galactose + o-Nitrophenol; inhibited by D-Galactose; rate law Competitive inhibition; pH 7, 25 °C; Ki(D-Galactose) 0.02 M
  o-Nitrophenyl-beta-D-galactoside + H2O => o-Nitrophenol + beta-D-Galactose; inhibited by 2-Deoxy-D-galactose; rate law Competitive inhibition; pH 7, 25 °C; Ki(2-Deoxy-D-galactose) 0.062 M
  H2O + o-Nitrophenyl-beta-D-galactoside => beta-D-Galactose + o-Nitrophenol; inhibited by L-Arabinose; rate law Competitive inhibition; pH 7, 25 °C; Ki(L-Arabinose) 0.24 M
  H2O + o-Nitrophenyl-beta-D-galactoside => beta-D-Galactose + o-Nitrophenol; inhibited by D-Glucose; rate law Competitive inhibition; pH 7, 25 °C; Ki(D-Glucose) 0.41 M
  o-Nitrophenyl-beta-D-galactoside + H2O => o-Nitrophenol + beta-D-Galactose; inhibited by D-Xylose; rate law Competitive inhibition; pH 7, 25 °C; Ki(D-Xylose) 0.73 M
  H2O + o-Nitrophenyl-beta-D-galactoside => o-Nitrophenol + beta-D-Galactose; inhibited by IPTG; rate law Competitive inhibition; pH 7, 25 °C; Ki(IPTG) 0.0001 M
  H2O + o-Nitrophenyl-beta-D-galactoside => o-Nitrophenol + beta-D-Galactose; inhibited by PETG; rate law Competitive inhibition; pH 7, 25 °C; Ki(PETG) 1e-06 M
  o-Nitrophenyl-beta-D-galactoside + H2O => o-Nitrophenol + beta-D-Galactose; inhibited by D-Arabitol; rate law Competitive inhibition; pH 7, 25 °C; Ki(D-Arabitol) 0.053 M
  H2O + o-Nitrophenyl-beta-D-galactoside => beta-D-Galactose + o-Nitrophenol; inhibited by L-Arabitol; rate law Competitive inhibition; pH 7, 25 °C; Ki(L-Arabitol) 0.19 M
  o-Nitrophenyl-beta-D-galactoside + H2O => o-Nitrophenol + beta-D-Galactose; inhibited by Glycerol; rate law Competitive inhibition; pH 7, 25 °C; Ki(Glycerol) 0.1 M
  H2O + o-Nitrophenyl-beta-D-galactoside => beta-D-Galactose + o-Nitrophenol; inhibited by L-Ribose; rate law Inhibition; pH 7, 25 °C; Ki(L-Ribose) 0.00012 M
  o-Nitrophenyl-beta-D-galactoside + H2O => o-Nitrophenol + beta-D-Galactose; inhibited by D-Galactal; rate law Inhibition; pH 7, 25 °C; Ki(D-Galactal) 2.2e-05 M
  H2O + o-Nitrophenyl-beta-D-galactoside => beta-D-Galactose + o-Nitrophenol; inhibited by D-Galactono-1,5-lactone; rate law Inhibition; pH 7, 25 °C; Ki(D-Galactono-1,5-lactone) 0.0001 M
Escherichia coli: beta-galactosidase (EC 3.2.1.23), lacZ (P00722). Source: Trp-999 of beta-galactosidase (Escherichia coli) is a key residue for binding, catalysis, and synthesis of allolactose, the natural lac operon inducer (PMID 12578395).
  H2O + o-Nitrophenyl-beta-D-galactoside => o-Nitrophenol + beta-D-Galactose; pH 7, 25 °C; Kd(o-Nitrophenyl-beta-D-galactoside) 0.00029 M, rate const. 1450 s^-1, kcat 600 ± 11 s^-1, rate const. 1020 s^-1, Km(o-Nitrophenyl-beta-D-galactoside) 0.00012 ± 0.0001 M
  o-Nitrophenyl-beta-D-galactoside + H2O => o-Nitrophenol + beta-D-Galactose
  H2O + o-Nitrophenyl-beta-D-galactoside => o-Nitrophenol + beta-D-Galactose
  o-Nitrophenyl-beta-D-galactoside + H2O => beta-D-Galactose + o-Nitrophenol
  o-Nitrophenyl-beta-D-galactoside + H2O => beta-D-Galactose + o-Nitrophenol; inhibited by Isopropyl thio-beta-D-galactoside; rate law Competitive inhibition; pH 7, 25 °C; Ki(Isopropyl thio-beta-D-galactoside) 8e-05 M
  H2O + o-Nitrophenyl-beta-D-galactoside => beta-D-Galactose + o-Nitrophenol; inhibited by Isopropyl thio-beta-D-galactoside
  o-Nitrophenyl-beta-D-galactoside + H2O => beta-D-Galactose + o-Nitrophenol; inhibited by Isopropyl thio-beta-D-galactoside
  o-Nitrophenyl-beta-D-galactoside + H2O => o-Nitrophenol + beta-D-Galactose; inhibited by Phenylethyl thio-beta-D-galactoside; rate law Competitive inhibition; pH 7, 25 °C; Ki(Phenylethyl thio-beta-D-galactoside) 1e-06 M
  o-Nitrophenyl-beta-D-galactoside + H2O => beta-D-Galactose + o-Nitrophenol; inhibited by Phenylethyl thio-beta-D-galactoside
  o-Nitrophenyl-beta-D-galactoside + H2O => o-Nitrophenol + beta-D-Galactose; inhibited by Phenylethyl thio-beta-D-galactoside
  o-Nitrophenyl-beta-D-galactoside + H2O => beta-D-Galactose + o-Nitrophenol; inhibited by Lactose; rate law Competitive inhibition; pH 7, 25 °C; Ki(Lactose) 0.0013 M
  H2O + o-Nitrophenyl-beta-D-galactoside => o-Nitrophenol + beta-D-Galactose; inhibited by Lactose
  o-Nitrophenyl-beta-D-galactoside + H2O => beta-D-Galactose + o-Nitrophenol; inhibited by Lactose
  o-Nitrophenyl-beta-D-galactoside + H2O => beta-D-Galactose + o-Nitrophenol; inhibited by D-Galactose; rate law Competitive inhibition; pH 7, 25 °C; Ki(D-Galactose) 0.024 M
  o-Nitrophenyl-beta-D-galactoside + H2O => beta-D-Galactose + o-Nitrophenol; inhibited by D-Galactose
  H2O + o-Nitrophenyl-beta-D-galactoside => o-Nitrophenol + beta-D-Galactose; inhibited by D-Galactose
  o-Nitrophenyl-beta-D-galactoside + H2O => o-Nitrophenol + beta-D-Galactose; inhibited by D-Galactose
  H2O + o-Nitrophenyl-beta-D-galactoside => beta-D-Galactose + o-Nitrophenol; inhibited by L-Arabinose; rate law Competitive inhibition; pH 7, 25 °C; Ki(L-Arabinose) 0.19 M
  H2O + o-Nitrophenyl-beta-D-galactoside => o-Nitrophenol + beta-D-Galactose; inhibited by L-Arabinose
  H2O + o-Nitrophenyl-beta-D-galactoside => beta-D-Galactose + o-Nitrophenol; inhibited by L-Arabinose
  o-Nitrophenyl-beta-D-galactoside + H2O => beta-D-Galactose + o-Nitrophenol; inhibited by L-Arabinose
  o-Nitrophenyl-beta-D-galactoside + H2O => o-Nitrophenol + beta-D-Galactose; inhibited by L-Arabinose
  H2O + o-Nitrophenyl-beta-D-galactoside => beta-D-Galactose + o-Nitrophenol; inhibited by D-Glucose; rate law Competitive inhibition; pH 7, 25 °C; Ki(D-Glucose) 0.6 M
  o-Nitrophenyl-beta-D-galactoside + H2O => o-Nitrophenol + beta-D-Galactose; inhibited by D-Glucose
  H2O + o-Nitrophenyl-beta-D-galactoside => o-Nitrophenol + beta-D-Galactose; inhibited by D-Glucose
  H2O + o-Nitrophenyl-beta-D-galactoside => o-Nitrophenol + beta-D-Galactose; inhibited by D-Xylose; rate law Competitive inhibition; pH 7, 25 °C; Ki(D-Xylose) 0.73 M
  H2O + o-Nitrophenyl-beta-D-galactoside => beta-D-Galactose + o-Nitrophenol; inhibited by D-Xylose
  o-Nitrophenyl-beta-D-galactoside + H2O => beta-D-Galactose + o-Nitrophenol; inhibited by D-Xylose
  o-Nitrophenyl-beta-D-galactoside + H2O => o-Nitrophenol + beta-D-Galactose; inhibited by D-Xylose
  H2O + o-Nitrophenyl-beta-D-galactoside => o-Nitrophenol + beta-D-Galactose; inhibited by D-Xylose
  o-Nitrophenyl-beta-D-galactoside + H2O => beta-D-Galactose + o-Nitrophenol; inhibited by D-Lyxose; rate law Competitive inhibition; pH 7, 25 °C; Ki(D-Lyxose) 0.08 M
  o-Nitrophenyl-beta-D-galactoside + H2O => beta-D-Galactose + o-Nitrophenol; inhibited by D-Lyxose
  H2O + o-Nitrophenyl-beta-D-galactoside => beta-D-Galactose + o-Nitrophenol; inhibited by D-Lyxose
  o-Nitrophenyl-beta-D-galactoside + H2O => o-Nitrophenol + beta-D-Galactose; inhibited by D-Lyxose
  H2O + o-Nitrophenyl-beta-D-galactoside => o-Nitrophenol + beta-D-Galactose; inhibited by D-Mannose; rate law Competitive inhibition; pH 7, 25 °C; Ki(D-Mannose) 0.52 M
  o-Nitrophenyl-beta-D-galactoside + H2O => beta-D-Galactose + o-Nitrophenol; inhibited by D-Mannose
  H2O + o-Nitrophenyl-beta-D-galactoside => o-Nitrophenol + beta-D-Galactose; inhibited by D-Mannose
  H2O + o-Nitrophenyl-beta-D-galactoside => beta-D-Galactose + o-Nitrophenol; inhibited by D-Mannose
  H2O + o-Nitrophenyl-beta-D-galactoside => o-Nitrophenol + beta-D-Galactose; inhibited by L-Ribose; rate law Competitive inhibition; pH 7, 25 °C; Ki(L-Ribose) 0.00028 M
  H2O + o-Nitrophenyl-beta-D-galactoside => o-Nitrophenol + beta-D-Galactose; inhibited by L-Ribose
  H2O + o-Nitrophenyl-beta-D-galactoside => beta-D-Galactose + o-Nitrophenol; inhibited by L-Ribose
  o-Nitrophenyl-beta-D-galactoside + H2O => beta-D-Galactose + o-Nitrophenol; inhibited by L-Ribose
  o-Nitrophenyl-beta-D-galactoside + H2O => beta-D-Galactose + o-Nitrophenol; inhibited by D-Galactono-1,5-lactone; rate law Competitive inhibition; pH 7, 25 °C; Ki(D-Galactono-1,5-lactone) 0.001 M
  o-Nitrophenyl-beta-D-galactoside + H2O => beta-D-Galactose + o-Nitrophenol; inhibited by D-Galactono-1,5-lactone
  H2O + o-Nitrophenyl-beta-D-galactoside => beta-D-Galactose + o-Nitrophenol; inhibited by D-Galactono-1,5-lactone
  H2O + o-Nitrophenyl-beta-D-galactoside => beta-D-Galactose + o-Nitrophenol; inhibited by 2-Amino-D-galactose; rate law Competitive inhibition; pH 7, 25 °C; Ki(2-Amino-D-galactose) 0.0019 M
  H2O + o-Nitrophenyl-beta-D-galactoside => o-Nitrophenol + beta-D-Galactose; inhibited by 2-Amino-D-galactose
  o-Nitrophenyl-beta-D-galactoside + H2O => o-Nitrophenol + beta-D-Galactose; inhibited by 2-Amino-D-galactose
  H2O + o-Nitrophenyl-beta-D-galactoside => beta-D-Galactose + o-Nitrophenol; inhibited by 2-Amino-D-galactose
Escherichia coli: beta-galactosidase (EC 3.2.1.23), lacZ (P00722). Source: Structural basis for the altered activity of Gly794 variants of Escherichia coli beta-galactosidase (PMID 14621996).
  H2O + o-Nitrophenyl-beta-D-galactoside => o-Nitrophenol + beta-D-Galactose; pH 7, 25 °C; kcat 600 ± 11 s^-1, Km(o-Nitrophenyl-beta-D-galactoside) 0.00012 ± 1e-05 M
  o-Nitrophenyl-beta-D-galactoside + H2O => o-Nitrophenol + beta-D-Galactose
  H2O + o-Nitrophenyl-beta-D-galactoside => o-Nitrophenol + beta-D-Galactose; inhibited by Isopropyl thio-beta-D-galactoside; rate law Competitive inhibition; pH 7, 25 °C; Ki(Isopropyl thio-beta-D-galactoside) 0.00011 M
  o-Nitrophenyl-beta-D-galactoside + H2O => o-Nitrophenol + beta-D-Galactose; inhibited by Isopropyl thio-beta-D-galactoside
  o-Nitrophenyl-beta-D-galactoside + H2O => o-Nitrophenol + beta-D-Galactose; inhibited by Phenylethyl thio-beta-D-galactoside
  o-Nitrophenyl-beta-D-galactoside + H2O => beta-D-Galactose + o-Nitrophenol; inhibited by D-Galactose
  o-Nitrophenyl-beta-D-galactoside + H2O => o-Nitrophenol + beta-D-Galactose; inhibited by Lactose
  H2O + o-Nitrophenyl-beta-D-galactoside => beta-D-Galactose + o-Nitrophenol; inhibited by Lactose; rate law Competitive inhibition; pH 7, 25 °C; Ki(Lactose) 0.0012 M
  o-Nitrophenyl-beta-D-galactoside + H2O => o-Nitrophenol + beta-D-Galactose; inhibited by 2-Amino-D-galactose; rate law Competitive inhibition; pH 7, 25 °C; Ki(2-Amino-D-galactose) 0.0019 M
  o-Nitrophenyl-beta-D-galactoside + H2O => beta-D-Galactose + o-Nitrophenol; inhibited by D-Galactono-1,5-lactone; rate law Competitive inhibition; pH 7, 25 °C; Ki(D-Galactono-1,5-lactone) 0.0007 M
  o-Nitrophenyl-beta-D-galactoside + H2O => o-Nitrophenol + beta-D-Galactose; inhibited by D-Galactono-1,5-lactone
  H2O + o-Nitrophenyl-beta-D-galactoside => beta-D-Galactose + o-Nitrophenol; inhibited by L-Arabinose
  H2O + o-Nitrophenyl-beta-D-galactoside => o-Nitrophenol + beta-D-Galactose; inhibited by L-Arabinose; rate law Competitive inhibition; pH 7, 25 °C; Ki(L-Arabinose) 0.22 M
Escherichia coli: beta-galactosidase (EC 3.2.1.23), lacZ (P00722). Source: A study of the relationships of interactions between Asp-201, Na+ or K+, and galactosyl C6 hydroxyl and their effects on binding and reactivity of beta-galactosidase (PMID 15060622).
  H2O + o-Nitrophenyl-beta-D-galactoside => o-Nitrophenol + beta-D-Galactose; activated by Na+; recombinant; pH 7, 25 °C; concentration(Na+) 0.15 M, Km(o-Nitrophenyl-beta-D-galactoside) 0.00013 ± 1e-05 M, Vmax 0.004167 ± 0.0001 katal g^-1, Kd(Na+) 0.00036 ± 9e-05 M
  o-Nitrophenyl-beta-D-galactoside + H2O => o-Nitrophenol + beta-D-Galactose; activated by K+; recombinant; pH 7, 25 °C; Km(o-Nitrophenyl-beta-D-galactoside) 0.00028 ± 4e-05 M, Kd(K+) 0.0039 ± 0.0006 M, Vmax 0.002667 ± 8.334e-05 katal g^-1, concentration(K+) 0.15 M
  o-Nitrophenyl-beta-D-galactoside + H2O => o-Nitrophenol + beta-D-Galactose; inhibited by D-Galactopyranose; recombinant; pH 7, 25 °C; Ki(D-Galactopyranose) 0.206 M
  o-Nitrophenyl-beta-D-galactoside + H2O => beta-D-Galactose + o-Nitrophenol
  o-Nitrophenyl-beta-D-galactoside + H2O => o-Nitrophenol + beta-D-Galactose; activated by Na+
  o-Nitrophenyl-beta-D-galactoside + H2O => beta-D-Galactose + o-Nitrophenol; activated by K+
  H2O + o-Nitrophenyl-beta-D-galactoside => o-Nitrophenol + beta-D-Galactose
  H2O + o-Nitrophenyl-beta-D-galactoside => beta-D-Galactose + o-Nitrophenol; activated by K+
  o-Nitrophenyl-beta-D-galactoside + H2O => o-Nitrophenol + beta-D-Galactose
  o-Nitrophenyl-beta-D-galactoside + H2O => beta-D-Galactose + o-Nitrophenol; activated by Na+
  H2O + o-Nitrophenyl-beta-D-galactoside => o-Nitrophenol + beta-D-Galactose; activated by K+
  o-Nitrophenyl-beta-D-galactoside + H2O => beta-D-Galactose + o-Nitrophenol; activated by Na+; inhibited by D-Galactopyranose; recombinant; pH 7, 25 °C; Ki(D-Galactopyranose) 0.02 M, concentration(Na+) 0.15 M
  H2O + o-Nitrophenyl-beta-D-galactoside => o-Nitrophenol + beta-D-Galactose; activated by K+; inhibited by D-Galactopyranose; recombinant; pH 7, 25 °C; concentration(K+) 0.15 M, Ki(D-Galactopyranose) 0.042 M
  H2O + o-Nitrophenyl-beta-D-galactoside => o-Nitrophenol + beta-D-Galactose; inhibited by Isopropyl-beta-D-thiogalactopyranoside; recombinant; pH 7, 25 °C; Ki(Isopropyl-beta-D-thiogalactopyranoside) 0.001 M
  H2O + o-Nitrophenyl-beta-D-galactoside => beta-D-Galactose + o-Nitrophenol; activated by Na+; inhibited by Isopropyl-beta-D-thiogalactopyranoside; recombinant; pH 7, 25 °C; Ki(Isopropyl-beta-D-thiogalactopyranoside) 0.0001 M, concentration(Na+) 0.15 M
  o-Nitrophenyl-beta-D-galactoside + H2O => beta-D-Galactose + o-Nitrophenol; activated by K+; inhibited by Isopropyl-beta-D-thiogalactopyranoside; recombinant; pH 7, 25 °C; concentration(K+) 0.15 M, Ki(Isopropyl-beta-D-thiogalactopyranoside) 0.00016 M
  H2O + o-Nitrophenyl-beta-D-galactoside => beta-D-Galactose + o-Nitrophenol; inhibited by Lactose; recombinant; pH 7, 25 °C; Ki(Lactose) 0.02 M
  o-Nitrophenyl-beta-D-galactoside + H2O => beta-D-Galactose + o-Nitrophenol; activated by Na+; inhibited by Lactose; recombinant; pH 7, 25 °C; Ki(Lactose) 0.0014 M, concentration(Na+) 0.15 M
  o-Nitrophenyl-beta-D-galactoside + H2O => beta-D-Galactose + o-Nitrophenol; activated by K+; inhibited by Lactose; recombinant; pH 7, 25 °C; Ki(Lactose) 0.0037 M, concentration(K+) 0.15 M
  o-Nitrophenyl-beta-D-galactoside + H2O => o-Nitrophenol + beta-D-Galactose; inhibited by L-Arabinose; recombinant; pH 7, 25 °C; Ki(L-Arabinose) 0.2 M
  o-Nitrophenyl-beta-D-galactoside + H2O => beta-D-Galactose + o-Nitrophenol; activated by Na+; inhibited by L-Arabinose; recombinant; pH 7, 25 °C; concentration(Na+) 0.15 M, Ki(L-Arabinose) 0.2 M
  H2O + o-Nitrophenyl-beta-D-galactoside => o-Nitrophenol + beta-D-Galactose; activated by K+; inhibited by L-Arabinose; recombinant; pH 7, 25 °C; concentration(K+) 0.15 M, Ki(L-Arabinose) 0.18 M
  H2O + o-Nitrophenyl-beta-D-galactoside => beta-D-Galactose + o-Nitrophenol; inhibited by D-Fucopyranose; recombinant; pH 7, 25 °C; Ki(D-Fucopyranose) 0.19 M
  H2O + o-Nitrophenyl-beta-D-galactoside => o-Nitrophenol + beta-D-Galactose; activated by Na+; inhibited by D-Fucopyranose; recombinant; pH 7, 25 °C; Ki(D-Fucopyranose) 0.18 M, concentration(Na+) 0.15 M
  o-Nitrophenyl-beta-D-galactoside + H2O => beta-D-Galactose + o-Nitrophenol; activated by K+; inhibited by D-Fucopyranose; recombinant; pH 7, 25 °C; Ki(D-Fucopyranose) 0.19 M, concentration(K+) 0.15 M
  H2O + o-Nitrophenyl-beta-D-galactoside => beta-D-Galactose + o-Nitrophenol; inhibited by D-Galactopyranose
  o-Nitrophenyl-beta-D-galactoside + H2O => beta-D-Galactose + o-Nitrophenol; activated by Na+; inhibited by D-Galactopyranose
  H2O + o-Nitrophenyl-beta-D-galactoside => o-Nitrophenol + beta-D-Galactose; activated by K+; inhibited by D-Galactopyranose
  o-Nitrophenyl-beta-D-galactoside + H2O => beta-D-Galactose + o-Nitrophenol; inhibited by Isopropyl-beta-D-thiogalactopyranoside
  H2O + o-Nitrophenyl-beta-D-galactoside => beta-D-Galactose + o-Nitrophenol; activated by Na+; inhibited by Isopropyl-beta-D-thiogalactopyranoside
  H2O + o-Nitrophenyl-beta-D-galactoside => beta-D-Galactose + o-Nitrophenol; activated by K+; inhibited by Isopropyl-beta-D-thiogalactopyranoside
  H2O + o-Nitrophenyl-beta-D-galactoside => beta-D-Galactose + o-Nitrophenol; inhibited by Lactose
  H2O + o-Nitrophenyl-beta-D-galactoside => beta-D-Galactose + o-Nitrophenol; activated by Na+; inhibited by Lactose
  H2O + o-Nitrophenyl-beta-D-galactoside => beta-D-Galactose + o-Nitrophenol; activated by K+; inhibited by Lactose
  H2O + o-Nitrophenyl-beta-D-galactoside => beta-D-Galactose + o-Nitrophenol; inhibited by L-Arabinose
  o-Nitrophenyl-beta-D-galactoside + H2O => o-Nitrophenol + beta-D-Galactose; activated by Na+; inhibited by L-Arabinose
  o-Nitrophenyl-beta-D-galactoside + H2O => o-Nitrophenol + beta-D-Galactose; activated by K+; inhibited by L-Arabinose
  o-Nitrophenyl-beta-D-galactoside + H2O => beta-D-Galactose + o-Nitrophenol; inhibited by D-Galactopyranose
  H2O + o-Nitrophenyl-beta-D-galactoside => beta-D-Galactose + o-Nitrophenol; activated by Na+; inhibited by D-Galactopyranose
  o-Nitrophenyl-beta-D-galactoside + H2O => beta-D-Galactose + o-Nitrophenol; activated by K+; inhibited by D-Galactopyranose
  H2O + o-Nitrophenyl-beta-D-galactoside => o-Nitrophenol + beta-D-Galactose; inhibited by Isopropyl-beta-D-thiogalactopyranoside
  o-Nitrophenyl-beta-D-galactoside + H2O => beta-D-Galactose + o-Nitrophenol; activated by Na+; inhibited by Isopropyl-beta-D-thiogalactopyranoside
  H2O + o-Nitrophenyl-beta-D-galactoside => o-Nitrophenol + beta-D-Galactose; activated by K+; inhibited by Isopropyl-beta-D-thiogalactopyranoside
  H2O + o-Nitrophenyl-beta-D-galactoside => o-Nitrophenol + beta-D-Galactose; inhibited by Lactose
  o-Nitrophenyl-beta-D-galactoside + H2O => o-Nitrophenol + beta-D-Galactose; activated by Na+; inhibited by Lactose
  H2O + o-Nitrophenyl-beta-D-galactoside => o-Nitrophenol + beta-D-Galactose; inhibited by L-Arabinose
  H2O + o-Nitrophenyl-beta-D-galactoside => o-Nitrophenol + beta-D-Galactose; activated by Na+; inhibited by L-Arabinose
  H2O + o-Nitrophenyl-beta-D-galactoside => o-Nitrophenol + beta-D-Galactose; activated by K+; inhibited by L-Arabinose